# The Cyclic Oligonucleotide-based Antiphage Signaling System Cl- Channel Effector (CBASS-CCE) Family (TC 1.A.141)

Transporter Classification Database family. Class 1: Channels/Pores; subclass 1.A: α-Type Channels.

The Cyclic Oligonucleotide-based Antiphage Signaling System Cl- Channel Effector (CBASS-CCE) Family

CBASS (cyclic oligonucleotide-based antiphage signaling system) immunity uses CARF-related effectors to sense 3'-5'- and 2'-5'-linked cyclic oligonucleotide signals to protect bacteria from phage infection (Lowey et al. 2020). cGAS/DncV-like nucleotidyltransferase (CD-NTase) enzymes are immune sensors that synthesize nucleotide second messengers and initiate antiviral responses in bacterial and animal cells. Lowey et al. 2020 discovered Enterobacter cloacae CD-NTase-associated protein 4 (Cap4) as a founding member of a diverse family of >2,000 bacterial receptors that respond to CD-NTase signals. Structures of Cap4 reveal a promiscuous DNA endonuclease domain activated through ligand-induced oligomerization. Oligonucleotide recognition occurs through an appended SAVED domain that is a fusion of two CRISPR-associated Rossman fold (CARF) subunits co-opted from type III CRISPR immunity. Like a lock and key, SAVED effectors discriminate 2'-5'- and 3'-5'-linked bacterial cyclic oligonucleotide signals and enable specific recognition of at least 180 potential nucleotide second messenger species. These results reveal SAVED CARF family proteins as major nucleotide second messenger receptors in CBASS and CRISPR immune defense and extend the importance of linkage specificity beyond mammalian cGAS-STING signaling (Lowey et al. 2020). CBASS (cyclic oligonucleotide-based antiphage signaling system) provides immunity against bacteriophage. The CD-NTase protein synthesizes cyclic nucleotides in response to infection; these serve as specific second messenger signals. The signals activate a diverse range of effectors, leading to bacterial cell death and thus abortive phage infection.

Cyclic-oligonucleotide-based anti-phage signalling systems (CBASS) are a type of defence systems against bacteriophages that share ancestry with the cGAS-STING innate immune pathway in animals. CBASS systems are composed of an oligonucleotide cyclase, which generates signalling cyclic oligonucleotides in response to phage infection, and an effector that is activated by the cyclic oligonucleotides and promotes cell death (Millman et al. 2020). Cell death occurs before phage replication is completed, therefore preventing the spread of phages to nearby cells.Millman et al. 2020 analysed 38,000 bacterial and archaeal genomes and identified more than 5,000 CBASS systems, which have diverse architectures with multiple signalling molecules, effectors and ancillary genes. These authors proposed a classification system for CBASS that groups systems according to their operon organization, signalling molecules and effector functions. Four major CBASS types were identified, sharing at least six effector subtypes that promote cell death by membrane impairment, DNA degradation or other means. Evidence for extensive gain and loss of CBASS systems, as well as shuffling of effector genes between systems was obtained (Millman et al. 2020).

The mammalian innate immune system uses cyclic GMP-AMP synthase (cGAS) to synthesize the cyclic dinucleotide 2',3'-cGAMP during antiviral and antitumor immune responses. 2',3'-cGAMP is a nucleotide second messenger that initiates inflammatory signaling by binding to and activating the stimulator of interferon genes (STING) receptor. Bacteria also encode cGAS/DncV-like nucleotidyltransferases (CD-NTases) that produce nucleotide second messengers to initiate antiviral (antiphage) signaling. Bacterial CD-NTases produce a wide range of cyclic oligonucleotides but have not been shown to produce 2',3'-cGAMP. Tak et al. 2023 discovered bacterial CD-NTases that produce 2',3'-cGAMP to restrict phage replication. Bacterial 2',3'-cGAMP binds to CD-NTase associated protein 14 (Cap14), a transmembrane protein, previously of unknown function. Using electrophysiology, Tak et al. 2023 showed that Cap14 is a chloride-selective ion channel that is activated by 2',3'-cGAMP binding. Cap14 adopts a modular architecture, with an N-terminal transmembrane domain with 2 TMSs, and a C-terminal nucleotide-binding SAVED domain. Domain-swapping experiments demonstrated the Cap14 transmembrane region could be substituted with a nuclease, thereby generating a biosensor that is selective for 2',3'-cGAMP. Thus, 2',3'-cGAMP signaling extends beyond metazoa to bacteria. These findings suggest that transmembrane proteins of unknown function in bacterial immune pathways may broadly function as nucleotide-gated ion channels.